Natural Selection in a Bangladeshi Population from the Cholera-Endemic Ganges River Delta
Natural Selection in a Bangladeshi Population from the Cholera-Endemic Ganges River Delta. Elinor K. Karlsson, et al. Sci Transl Med. ;5(192):192ra86-192ra86. PMC4367964, F5

We developed a model of the cholera-related immune pathways under selection in the BEB population by mapping all interactions cataloged by Ingenuity’s IPA software between strongly selected genes, including IKBKG, and genes shown to respond to cholera toxin (see methods). Upon exposure to V. cholerae, toll-like receptor 4 (TLR4) and GM1 ganglioside interact with V. cholerae LPS and CT, resulting in coordinated activation of the NLRP3 inflammasome and the NF-κB regulatory complex, through multimerization of PYCARD and assembly of the NEMO complex, respectively. NEMO is encoded by IKBKG (red dashed box), the central gene in a gene set that is significantly enriched for selection in the BEB. TLR4 stimulates production of interferon β (IFNβ), which cleaves procaspase-4 into mature caspase-4. The NLRP3/PYCARD complex cleaves pro-caspase-1 into mature caspase-1. Caspase-1 and caspase-4, central mediators of the inflammasome pathway, then facilitate cell death and release of pro-inflammatory cytokines, such as HMGB1, IL-18, and IL-1β. Genes in selected regions (red boxes), including three specifically associated with cholera susceptibility (red shaded boxes) interact with regulatory components of the proposed pathway. Genes that are significantly upregulated during acute cholera are denoted with red arrows. Interactions shown as arrows or dashed lines; those found using Ingenuity Knowledge Base are labeled with references in parentheses(, –).

Candidate Homo sapiens genes, from OCR of the figure and alias matching: TLR4, PYCARD, NLRP3, TICAM1, MUC1, DDB1, RPS6KB2, SNAI1, IL18, CASP4, SNRNP200, CIAO1, CASP1, IL1B, HMGB1, CD86, MMP1, MMP3, ITGAM
Candidate Mus musculus genes, from OCR of the figure and alias matching: Pycard, Nlrp3, Ticam1, Muc1, Ddb1, Rps6kb2, Snai1, Il18, Casp4, Snrnp200, Ciao1, Casp1, Il1b, Hmgb1, Cd86, Mmp3, Itgam
